MNXR135239: donor:sulfur oxidoreductase

Reaction: sulfur + Donor = hydrogen sulfide + Acceptor
Not balanced or not checked.
Compounds:
- sulfur (MNXM1107418; chebi:26833), S, charge 0, SMILES S
- Donor (MNXM8562; seedM:cpd11850)
- hydrogen sulfide (MNXM1366460; chebi:29919), HS, charge -1, SMILES [H][S-]
- Acceptor (MNXM8975; keggC:C00028)
EC numbers: 1.97.1.3 (Transferred entry: 1.12.98.4)

The same reaction in each source database:
- ModelSEED rxn06407 (donor:sulfur oxidoreductase; R03533; Sulfur oxidoreductase): S + Donor = H2S + Oxidized donor
